Pathway figure: Cholesterol synthesis inhibition or depletion in axon regeneration
Paper: Cholesterol synthesis inhibition or depletion in axon regeneration. Bor Luen Tang. Neural Regen Res. 2022 Feb;17(2):271-276. PMC8463970, F1

Caption: A highly simplified diagram of the cholesterol synthesis pathway, showing key intermediates and enzymes described in text.Consecutive arrows indicate undefined number of steps involving metabolites not shown. The rate-limiting step of this pathway is catalyzed by HMG-CoA reductase, which could be inhibited by statins. Statins will thus block the production of not only cholesterol, but also mevalonate-derived farnesyl pyrophosphate and genarylgenaryl pyrophosphate that are substrate for protein prenylation. The final step of conversion of 7-Dehydrocholesterol to cholesterol is catalysed by Δ7-sterol reductase. Ay9984 and BM15766 are inhibitors of this enzyme. See text for more details. HMG-CoA: 3-Hydroxy-3-methylglutaryl-CoA.
